Measured equilibrium constants and enthalpies of enzyme-catalysed reactions
propionyl-CoA(aq) + L-carnitine(aq) = CoA(aq) + L-propionylcarnitine(aq)
  Bremer J.; Aas M.; in "Mitochondria Structure and Function"; L. Ernster and Z. Drahota eds.; Academic Press New York (1969) pp. 127-135. Method: spectrophotometry. Buffer: Tris (0.02 mol dm-3).
  - K' 1.3, T 298.15 K, pH 7.5, rating C
acetyl-CoA(aq) + L-carnitine(aq) = CoA(aq) + L-acetylcarnitine(aq)
  Bremer J.; Aas M.; in "Mitochondria Structure and Function"; L. Ernster and Z. Drahota eds.; Academic Press New York (1969) pp. 127-135. Method: spectrophotometry. Buffer: Tris (0.02 mol dm-3).
  - K' 1.5, T 298.15 K, pH 7.5, rating B
acetyl-CoA(aq) + L-carnitine(aq) = CoA(aq) + L-acetylcarnitine(aq)
  Pieklik J.R.; Guynn R.W.; J. Biol. Chem.; 250 4445 (1975). Method: spectrophotometry. Buffer: phosphate (0.050 mol dm-3).
  - K' 1.73, T 311.15 K, pH 7, I 0.25 M, rating A
  - K' 1.6, T 298.15 K, pH 7, I 0.25 M, rating A
acetyl-CoA(aq) + L-carnitine(aq) = CoA(aq) + L-acetylcarnitine(aq)
  Fritz I.B.; Schultz S.K.; Srere P.A.; J. Biol. Chem.; 238 2509 (1963). Method: spectrophotometry. Buffer: Tris (0.1 mol dm-3) + HCl.
  - K' 1.6, T 308.15 K, pH 7, rating B

Thermodynamics of the reactions of carnitine O-acetyltransferase (EC 2.3.1.7), NIST TECRDB.